# Nalidixic acid Action Pathway (PW128543)

Organism: Escherichia coli
Category: Drug Action

## Description
Nalidixic acid is a quinolone antibacterial used to treat urinary tract infections, taken orally. Nalidixic acid acts on gram-negative bacteria including the majority of E. Coli, Enterobacter species, Klebsiella species, and Proteus species. It is an inhibitor of the A subunit of bacterial DNA gyrase. The inhibition of DNA gyrase (topoisomerase II) and causes supercoiling of the bacterial DNA. This prevents DNA replication.

## Proteins
DNA gyrase subunit A (gyrA, P0AES4); DNA gyrase subunit B (gyrB, P0AES6)

## Compounds and other labels in the diagram
Inhibition; Magnesium; Nalidixic Acid

## References
PMID 29126136